Pathway figure: Transcriptomics and Metabolomics Analyses Reveal High Induction of the Phenolamide Pathway in Tomato Plants Attacked by the Leafminer Tuta absoluta
Paper: Transcriptomics and Metabolomics Analyses Reveal High Induction of the Phenolamide Pathway in Tomato Plants Attacked by the Leafminer Tuta absoluta. Marwa Roumani, et al. Metabolites. 2022 Jun;12(6):484. PMC9230075, F2

Caption: Molecular network of up- and down-regulated features in the tomato organs in response to T. absoluta herbivory. The molecular network was obtained using Compound Discoverer 3.3 and was visualized with Cytoscape 3.9.1 following the procedure described at https://github.com/Florent-1/Molecular-Networks-from-Compound-Discoverer-to-Cytoscape (accessed on 10 April 2022). The pie chart in each node represent the relative abundance of the feature in T.absoluta treated (grey) vs. control (white). These abundances are presented in priority in InfLat 4 days of herbivory, identified by a dark green circle surrounding the node. When the feature is not affected in InfL, the relative abundance is represented for the most impacted organ, with the following nomenclature: Light green, InfL at 7 days; purple: St at 4 days; pink, St at 7 days; dark blue, LowL at 4 days; light blue, LowL at 7 days; red, R at 4 days; orange, R at 7 days. The structures of some formally identified nodes are surrounded in blue, and those of putative compounds are surrounded in yellow.
